Glutamatergic synapse pathway and expression levels of sea lice exposed to three drugs
Tackling the Molecular Drug Sensitivity in the Sea Louse Caligus rogercresseyi Based on mRNA and lncRNA Interactions. Gustavo Núñez-Acuña, et al. Genes (Basel). 2020 Aug;11(8):857. PMC7464394, F3

Schematic representation of the glutamatergic synapse pathway and expression levels of sea lice exposed to three drugs. A: azamethiphos, C: cypermethrin, D: deltamethrin, unlabeled squares: untreated samples. Color gradients mean the TPM values of each group, where blue colors are higher levels.

Text mining of the figure suggests these Homo sapiens genes: ACD, GLS, MAX
